Rnf2 (MGI:MGI:1101759)
GO-CAM causal activity model. Organism: Mus musculus.

Annotated activities:
- Rnf2 has chromatin binding; input Hoxb4 [PMID 15741318, PMID 16687444]
- Rnf2 has chromatin binding; input Hoxb5 [PMID 16687444]
- Rnf2 has chromatin binding [GO_REF:0000008]
- Rnf2 has chromatin binding; input Hoxc6 [PMID 15741318]
- Rnf2 has chromatin binding; input Hoxb8 [PMID 15741318, PMID 16687444]
- Rnf2 has chromatin binding; input Tbx2 [PMID 16687444]
- Rnf2 has chromatin binding; input Hoxb6 [PMID 15741318]
- Rnf2 has chromatin binding; input Hoxb3 [PMID 15741318]
- Rnf2 has chromatin binding; input Hoxa5 [PMID 15741318]
- Rnf2 has chromatin binding; input Hoxb1 [PMID 15741318]
- Rnf2 acts causally upstream of or within anterior/posterior axis specification [PMID 12183370]
- Rnf2 acts causally upstream of or within negative regulation of transcription by RNA polymerase II (occurs in fibroblast; input Hoxd10) [PMID 16687444]
- Rnf2 acts causally upstream of or within negative regulation of transcription by RNA polymerase II (occurs in fibroblast; input Hoxa7) [PMID 16687444]
- Rnf2 acts causally upstream of or within negative regulation of transcription by RNA polymerase II (occurs in fibroblast; input Hoxb13) [PMID 16687444]
- Rnf2 acts causally upstream of or within gastrulation with mouth forming second [PMID 12589020]
- Rnf2 acts causally upstream of or within negative regulation of transcription by RNA polymerase II (occurs in fibroblast; input Hoxb8) [PMID 16687444]
- Rnf2 acts causally upstream of or within negative regulation of transcription by RNA polymerase II (occurs in fibroblast; input Hoxb3) [PMID 16687444]
- Rnf2 acts causally upstream of or within mitotic cell cycle [PMID 12589020]
- Rnf2 acts causally upstream of or within, positive effect (+) chromatin organization [PMID 16359901]
- Rnf2 acts causally upstream of or within negative regulation of transcription by RNA polymerase II (occurs in fibroblast; input Hoxc9) [PMID 16687444]
- Rnf2 acts causally upstream of or within negative regulation of transcription by RNA polymerase II (occurs in fibroblast; input Hoxa1) [PMID 16687444]
- Rnf2 acts causally upstream of or within negative regulation of transcription by RNA polymerase II (occurs in fibroblast; input Hoxd8) [PMID 16687444]
- Rnf2 has protein binding; input Zfp42 [PMID 21530438]
- Rnf2 has protein binding; input Yy2 [PMID 21530438]
- Rnf2 has protein binding; input L3mbtl2 [PMID 22770845]
- Rnf2 has protein binding; input Auts2; occurs in brain venous system [PMID 25519132]
- Rnf2 has protein binding; input Bmi1 [PMID 17107999]
- Rnf2 has protein binding; input L3mbtl3 [PMID 15889154]
- Rnf2 has ubiquitin protein ligase activity [PMID 16359901]
Other statements:
- Rnf2 (located in euchromatin) [PMID 18311137]
- Rnf2 (located in heterochromatin) [PMID 18311137]
- Rnf2 (located in nuclear body) [PMID 12183370]
- Rnf2 (located in nucleus) [PMID 22770845]
- Rnf2 (located in sex chromatin) [PMID 15525528]
- Rnf2 (part of PRC1 complex) [PMID 16359901]
- Rnf2 (part of PcG protein complex) [PMID 16624538]